# (Gal4,6Pyr)1 (Glc)4 (Glc4,6Pyr)1 (GlcA)2
KEGG glycan G05675

## Properties
- Mass: 1483.2
- Composition: (Gal4,6Pyr)1 (Glc)4 (Glc4,6Pyr)1 (GlcA)2

## Comment
- Pyr:1-carboxyethylidene (pyruvic acid acetal)

## Cross-references
- CCSD
- GlyTouCan: G81040QP
- JCGGDB: JCGG-STR011836
